Organism: Mus musculus
Source: CORUM 5.0

Subunits:
Grb2
Inpp5d
Shc1

Complex: Shc-Ship-Grb2 complex, IL-3-stimulated